Organism: Bacillus cereus (strain G9842)

Member: Glycerol-3-phosphate dehydrogenase [NAD(P)+], gene gpsA (BCG9842_B3784), UniProt B7IP83, EC 1.1.1.94
  dihydroxyacetone phosphate + NADH + H(+) => sn-glycerol 3-phosphate + NAD(+) [RHEA:11092]
  dihydroxyacetone phosphate + NADPH + H(+) => sn-glycerol 3-phosphate + NADP(+) [RHEA:11096]
  Location: Cytoplasm
  Function: Catalyzes the reduction of the glycolytic intermediate dihydroxyacetone phosphate (DHAP) to sn-glycerol 3-phosphate (G3P), the key precursor for phospholipid synthesis.
  Evidence for the pathway: by sequence model
Member: Heptaprenylglyceryl phosphate synthase, gene pcrB (BCG9842_B4970), UniProt B7IUW3, EC 2.5.1.n9
  sn-glycerol 1-phosphate + all-trans-heptaprenyl diphosphate = 3-heptaprenyl-sn-glycero-1-phosphate + diphosphate [RHEA:33495]
  Cofactors: Mg(2+)
  Function: Prenyltransferase that catalyzes in vivo the transfer of the heptaprenyl moiety of heptaprenyl pyrophosphate (HepPP; 35 carbon atoms) to the C3 hydroxyl of sn-glycerol-1-phosphate (G1P), producing heptaprenylglyceryl phosphate (HepGP). This reaction is an ether-bond-formation step in the biosynthesis of archaea-type G1P-based membrane lipids found in Bacillales.
  Evidence for the pathway: by sequence model

Pathway: glycerophospholipid metabolism (membrane lipid metabolism) in Bacillus cereus (strain G9842).
